Relations of Homo sapiens MPZL1 in Comparative Toxicogenomics Database, through Pathway Commons
This database curates links between chemicals and genes. Its gene-to-gene pairs are inferred by rule, often only because both genes are linked to the same chemical, so the cited papers may not show a direct effect.

MPZL1 has its expression controlled by BMP4 [PMID 34480604]; EGF [PMID 34480604]; FGF1 [PMID 34480604]; FGF2 [PMID 34480604]; FGF9 [PMID 34480604]; HGF [PMID 34480604]; INHBA [PMID 34480604]; INS [PMID 28628672]; NOG [PMID 27188386]; WNT3A [PMID 34480604].
MPZL1 is affected by 17beta-hydroxy-5alpha-androstan-3-one [PMID 29581250]; 3-isobutyl-1-methyl-7H-xanthine [PMID 28628672]; CGP 52608 [PMID 28238834]; CHIR 99021 [PMID 34480604]; FR900359 [PMID 37730182]; L-ascorbic acid [PMID 34480604]; L-ascorbic acid 2-phosphate [PMID 34480604]; N(alpha)-methyl-L-tryptophan [PMID 31054353]; S-(1,2-dichlorovinyl)-L-cysteine [PMID 35811015]; Vitamin E [PMID 19244175]; XAV939 [PMID 34480604]; adenine [PMID 24211769]; all-trans-retinoic acid [PMID 33167477]; arotinoid acid [PMID 34480604]; atrazine [PMID 22378314]; benzo[a]pyrene [PMID 19770486, 26238291, 27901495]; benzo[a]pyrene diol epoxide I [PMID 26238291]; bis(2-ethylhexyl) phthalate [PMID 31163220]; bisphenol A [PMID 20678512]; bisphenol F [PMID 28628672]; caffeine [PMID 35688186]; cisplatin [PMID 24211769]; cobalt dichloride [PMID 19320972]; copper(II) sulfate [PMID 19549813]; cortisol [PMID 34480604].
MPZL1 is affected by cytarabine [PMID 21198554]; dexamethasone [PMID 28628672]; diethyl maleate [PMID 34480604]; dorsomorphin [PMID 27188386]; doxorubicin [PMID 29803840]; ethyl methanesulfonate [PMID 24211769]; etoposide [PMID 24211769]; formaldehyde [PMID 23649840]; hydroxyurea [PMID 24211769]; indometacin [PMID 28628672]; ivermectin [PMID 32959892]; ketoconazole [PMID 36621641]; lipopolysaccharide [PMID 25613284, 35811015]; methotrexate [PMID 24449571]; methyl methanesulfonate [PMID 24211769]; methylmercury chloride [PMID 28001369]; mifepristone [PMID 17584828]; mitomycin C [PMID 24211769]; nickel sulfate [PMID 16780908]; paracetamol [PMID 29067470, 33387578]; paraquat [PMID 35182771]; phenylmercury acetate [PMID 26272509, 27188386]; quercetin [PMID 35688186]; sarin [PMID 19522546]; sulforaphane [PMID 26833863].
MPZL1 is affected by sunitinib [PMID 31533062]; trichostatin A [PMID 24935251]; valproic acid [PMID 23179753, 24383497, 26272509, 27188386, 28001369].
MPZL1 is in a complex with RORA.